Signed pathway graph from BioCarta. Organism: Homo sapiens.

- RELA/p50 activates or gives rise to (+) RELA/p50
- RELA/p50 activates transcription of (+) BIRC3; BIRC2; TRAF2; TRAF1
- RELA/p50 promotes (+) degradation (process)
- GTP activates or gives rise to (+) HRAS; GDP
- HRAS activates or gives rise to (+) RAF1; MAP3K1; HRAS; GDP
- MAP3K1 activates or gives rise to (+) MAP2K7; MAP2K3; MAP2K4
- RAF1 activates or gives rise to (+) MAP2K1
- I-kappa-B-alpha/RELA/p50/ubiquitin promotes (+) protein ubiquitination (process); degradation (process)
- PPP2R5D activates or gives rise to (+) MAP2K7; MAP2K4
- MAP2K7 activates or gives rise to (+) MAPK8
- EGF/EGF-R is a complex of EGFR, EGF
- EGF/EGF-R activates or gives rise to (+) SHC/GRB2/SOS-1
- SHC/GRB2/SOS-1 activates or gives rise to (+) GDP
- FAS L/FAS/DAXX is a complex of FASLG, FAS/DAXX
- FAS L/FAS/DAXX/ASK1 is a complex of MAP3K5, FAS L/FAS/DAXX
- FAS L/FAS/DAXX/ASK1 activates or gives rise to (+) MAP2K3; MAP2K4
- PLAT activates or gives rise to (+) Ca2+
- Ca2+ activates or gives rise to (+) cPKC; Ca2+; nPKC; HOXA7
- nPKC activates or gives rise to (+) GDP
- nPKC inhibits (-) MAPK3
- cPKC activates or gives rise to (+) GDP
- TNF/TNF R/TRAF2/ASK1/RIP is a complex of TNF R, TNF R/TRAF2/ASK1/RIP
- TNF/TNF R/TRAF2/ASK1/RIP activates or gives rise to (+) MAP2K4; MAP2K3; MAP4K4
- MAP4K4 activates or gives rise to (+) IKKs
- IKKs promotes (+) protein ubiquitination (process)
- MAP2K4 activates or gives rise to (+) MAPK8
- MAPK8 activates or gives rise to (+) BCL2
- MAPK8 inhibits (-) MAPK3
- p50/RELA/I-kappa-B-alpha promotes (+) protein ubiquitination (process)
- MAP2K1 activates or gives rise to (+) MAPK3; MAP2K2
- MAP2K2 activates or gives rise to (+) MAPK3; MAP2K2; MAP2K1
- MAP2K3 activates or gives rise to (+) MAPK13; MAP2K6
- MAP2K6 activates or gives rise to (+) MAPK13; MAP2K6; MAP2K3
- MAPK1 activates or gives rise to (+) MAPK1; MAPK3
- MAPK1 inhibits (-) BCL2
- MAPK3 activates or gives rise to (+) MAPK1
- MAPK3 inhibits (-) BCL2
- BCL2 suppresses (-) apoptosis (process)
- MAPK13 activates or gives rise to (+) CEBPA; MAPK14
- MAPK14 activates or gives rise to (+) MAPK14; MAPK13; SP1
- AP-1 activates or gives rise to (+) ETS; AP-1; SP1
- ETS activates or gives rise to (+) ETS; AP-1; SP1
- SP1 activates or gives rise to (+) ETS; AP-1
- SP1/c-FOS/c-JUN/ETS/c/EBP-alpha is a complex of HOXA7, CEBPA, ETS, AP-1, SP1
- SP1/c-FOS/c-JUN/ETS/c/EBP-alpha promotes (+) keratinocyte differentiation (process)

Genes (34): BCL2, BIRC2, BIRC3, CEBPA, DAXX, EGF, EGFR, FAS, FASLG, GRB2, HOXA7, HRAS, MAP2K1, MAP2K2, MAP2K3, MAP2K4, MAP2K6, MAP2K7, MAP3K1, MAP3K5, MAP4K4, MAPK1, MAPK13, MAPK14, MAPK3, MAPK8, PLAT, PPP2R5D, RAF1, RELA, SP1, TNF, TRAF1, TRAF2

Pathway: keratinocyte differentiation